# SCP2
Type: protein
Organism: Homo sapiens
Identifier: P22307
Protein name: Sterol carrier protein 2

Curated causal relations that act on it:
TYSND1 (Peroxisomal leader peptide-processing protease) up-regulates the activity of SCP2 by cleavage.
  Evidence (PMID 17255948; in vitro): Here, we demonstrate that Tysnd1, a previously uncharacterized protein, is responsible both for the removal of the leader peptide from PTS2 proteins and for the specific processing of PTS1 proteins. All of the identified Tysnd1 substrates catalyze peroxisomal β-oxidation. In vitro cleavage of Acox1, Scp2 and prethiolase by recombinant Tysnd1.